Relations of Homo sapiens BDNF-AS in Comparative Toxicogenomics Database, through Pathway Commons

BDNF-AS is affected by (+)-catechin [PMID 24763279]; Lactic Acid [PMID 30851411]; aflatoxin B1 [PMID 27153756]; benzo[a]pyrene [PMID 32234424]; butanal [PMID 26079696]; cisplatin [PMID 27392435]; cyclosporin A [PMID 27989131]; doxorubicin [PMID 29803840]; valproic acid [PMID 29154799].